MNXR105265: L-xylulose reductase

Reaction: D-xylulose (MNXM1371292) + H(+) (MNXM1) + NADPH (MNXM738702) = NADP(+) (MNXM5) + xylitol (MNXM737068)
Mass and charge balanced.
Compounds:
- D-xylulose (MNXM1371292; chebi:17140), C5H10O5, charge 0, SMILES O=C(CO)[C@@H](O)[C@H](O)CO
- H(+) (MNXM1; mnx:PROTON), H, charge 1, SMILES [H+]
- NADPH (MNXM738702; chebi:57783), C21H26N7O17P3, charge -4, SMILES NC(=O)C1=CN([C@@H]2O[C@H](COP(=O)([O-])OP(=O)([O-])OC[C@H]3O[C@@H](N4C=NC5=C4N=CN=C5N)[C@H](OP(=O)([O-])[O-])[C@@H]3O)[C@@H](O)[C@H]2O)C=CC1
- NADP(+) (MNXM5; chebi:58349), C21H25N7O17P3, charge -3, SMILES NC(=O)C1=CC=C[N+]([C@@H]2O[C@H](COP(=O)([O-])OP(=O)([O-])OC[C@H]3O[C@@H](N4C=NC5=C4N=CN=C5N)[C@H](OP(=O)([O-])[O-])[C@@H]3O)[C@@H](O)[C@H]2O)=C1
- xylitol (MNXM737068; chebi:17151), C5H12O5, charge 0, SMILES OC[C@@H](O)[C@H](O)[C@@H](O)CO
EC numbers: 1.1.1; 1.1.1.10 (L-xylulose reductase)

The same reaction in each source database:
- SABIO-RK 8036: H+ + NADPH + D-Xylulose = NADP+ + Xylitol
